Koduru2022 - Lactobacillus plantarum JDM1 (BioModels MODEL2210190007): Wall teichoic acid biosynthesis
Organism: Lactiplantibacillus plantarum JDM1
6 reactions and 14 genes.

reaction | equation | compartment | EC | gene rule | PMID
CRCT: CTP:D-ribitol-5-phosphate cytidylyltransferase | CTP + H+ + D-Ribitol 5-phosphate => CDPribitol + Diphosphate | cytosol | 2.7.7.40 | COBRAProtein176 | -
CRPT: CDP-ribitol phosphoribitoltransferase (25 units with ribitol-P) | 25 CDPribitol + Undecaprenyl-diphospho-N-acetylglucosamine-N-acetylmannosamine-glycerolphosphate => 25 CMP + 25 H+ + undecaprenyl-teichoic acid with ribitol | cytosol | 2.7.8.14 | (COBRAProtein179 and COBRAProtein177 and COBRAProtein178) or (COBRAProtein180 and COBRAProtein177 and COBRAProtein178) or (COBRAProtein181 and COBRAProtein177 and COBRAProtein178) | -
TAPGL4: teichoic acid peptidoglycan ligase | undecaprenyl-teichoic acid with ribitol => teichoic acid containing ribitol-P + Undecaprenyl phosphate | cytosol | - | - | -
DARTAL: D-Alanine ribitol teichoic acid ligase | teichoic acid containing ribitol-P + 25 D-Alanine + 25 ATP => ribitol teichoic acid (n=25) with D-Ala substitutions + 25 ADP + 25 Phosphate | cytosol | - | (COBRAProtein207 and COBRAProtein206 and COBRAProtein205 and COBRAProtein204) or (COBRAProtein207 and COBRAProtein206 and COBRAProtein203 and COBRAProtein204) | -
GRTAL: Glucose ribitol teichoic acid ligase | teichoic acid containing ribitol-P + 25 UDPglucose => ribitol teichoic acid (n=25) with glucose substitutions + 25 H+ + 25 UDP | cytosol | - | COBRAProtein367 or COBRAProtein368 | -
RBT5PDHy: ribitol-5-phosphate 2-dehydrogenase (NADP) | NADP+ + D-Ribitol 5-phosphate <=> H+ + NADPH + D-Ribulose 5-phosphate | cytosol | 1.1.1.137 | COBRAProtein653 | -

Genes: COBRAProtein176, COBRAProtein179, COBRAProtein177, COBRAProtein178, COBRAProtein180, COBRAProtein181, COBRAProtein207, COBRAProtein206, COBRAProtein205, COBRAProtein204, COBRAProtein203, COBRAProtein367, COBRAProtein368, COBRAProtein653